Organism: Aspergillus nidulans (strain FGSC A4 / ATCC 38163 / CBS 112.46 / NRRL 194 / M139) (Emericella nidulans)

Sub-pathway: (S)-malate from isocitrate
Step 1 of 2: Isocitrate lyase, gene acuD, UniProt P28298, EC 4.1.3.1, 4.1.3.30
  D-threo-isocitrate = glyoxylate + succinate [RHEA:13245]
  (2S,3R)-3-hydroxybutane-1,2,3-tricarboxylate = pyruvate + succinate [RHEA:16809]
  Cofactors: Mg(2+)
  Location: Glyoxysome
  Function: Catalyzes the formation of succinate and glyoxylate from isocitrate, a key step of the glyoxylate cycle, which operates as an anaplerotic route for replenishing the tricarboxylic acid cycle. Required for growth on ethanol or acetate, but dispensable when fermentable carbon sources are available. Also acts on 2-methylisocitrate.
Step 2 of 2: Malate synthase, glyoxysomal, gene acuE, UniProt P28344, EC 2.3.3.9
  glyoxylate + acetyl-CoA + H2O = (S)-malate + CoA + H(+) [RHEA:18181]
  Cofactors: Mg(2+)
  Location: Glyoxysome

Pathway: glyoxylate cycle (carbohydrate metabolism) in Aspergillus nidulans (strain FGSC A4 / ATCC 38163 / CBS 112.46 / NRRL 194 / M139) (Emericella nidulans).
